dre-mir-143-1 (ZFIN:ZDB-MIRNAG-090929-153)
Organism: Danio rerio
Type: Gene Ontology causal activity model

Annotated activities:
- dre-mir-143-1 acts causally upstream of or within embryonic heart tube morphogenesis [mutant phenotype: PMID 20460367]